MNXR175603: nitrite reductase [NAD(P)H]

Reaction: nitrite (MNXM107) + 3 NAD(P)H (MNXM162231) = 3 NAD(P) (MNXM137) + ammonium hydroxide (MNXM146119) + H2O (WATER)
Not balanced or not checked.
Compounds:
- nitrite (MNXM107; chebi:16301), NO2, charge -1, SMILES O=N[O-]
- NAD(P)H (MNXM162231; metacycM:NADH-P-OR-NOP), C21H26N7O14P2*, charge -2, SMILES [*]O[C@@H]1[C@H](O)[C@@H](COP(=O)([O-])OP(=O)([O-])OC[C@H]2O[C@@H](N3C=CCC(C(N)=O)=C3)[C@H](O)[C@@H]2O)O[C@H]1N1C=NC2=C1N=CN=C2N
- NAD(P) (MNXM137; metacycM:NAD-P-OR-NOP), C21H25N7O14P2*, charge -1, SMILES [*]O[C@@H]1[C@H](O)[C@@H](COP(=O)([O-])OP(=O)([O-])OC[C@H]2O[C@@H]([N+]3=CC=CC(C(N)=O)=C3)[C@H](O)[C@@H]2O)O[C@H]1N1C=NC2=C(N)N=CN=C21
- ammonium hydroxide (MNXM146119; chebi:18219), H5NO, charge 0, SMILES [H][N+]([H])([H])[H].[H][O-]
- H2O (WATER; mnx:WATER), H2O, charge 0, SMILES [H]O[H]
EC numbers: 1.7.1.4 (nitrite reductase [NAD(P)H])

The same reaction in each source database:
- ModelSEED rxn20287 (nitrite reductase [NAD(P)H]; NAD(P)H2:nitrite oxidoreductase; NADH-nitrite oxidoreductase; NADPH-nitrite reductase; NITRITREDUCT-RXN.c; ammonium-hydroxide:NAD(P)+ oxidoreductase; assimilatory nitrite reductase; nitrite reductase (reduced nicotinamide adenine dinucleotide (phosphate)); nitrite reductase [NAD(P)H2]): H2O + NH4OH + 3 NAD-P-OR-NOP = 4 H+ + Nitrite + 3 NADH-P-OR-NOP
